Receptor: ADGRG1
Organism: Homo sapiens
Protein name: Adhesion G protein-coupled receptor G1

Ligands in cell-cell communication lists:
1. TGM2 (Protein-glutamine gamma-glutamyltransferase 2): listed by CellChatDB v2, CellPhoneDB v5, CellTalkDB, Cellinker (via LIANA), ConnectomeDB2025, HPMR (via LIANA), ICELLNET v2, LIANA consensus, LRdb, NicheNet v2, OmniPath ligrecextra, connectomeDB2020; ADGRG signalling; cell-cell contact; ligand-receptor; Adhesion GPCR; secreted ligand; inferred from the human pair; stimulation; PMID 31462748, 28968187, 16757564
2. COL3A1 (Collagen alpha-1(III) chain): listed by CellChatDB v2, CellPhoneDB v5, ConnectomeDB2025, ICELLNET v2, OmniPath ligrecextra; ADGRG signalling; cell-cell contact; Adhesion by Collagen/Integrin; adhesion-adhesion; ECM interaction: Adhesion GPCR; inferred from the human pair; stimulation; PMID 31462748, 28968187, 21768377, 22238662
3. GAST (Gastrin): listed by CellChatDB v2, CellPhoneDB v5, OmniPath ligrecextra; ADGRG signalling; cell-cell contact; Signaling by Gastrin; ligand-receptor; PMID 31462748